Organism: Bos taurus (Bovine)

Member: Phosphatidylserine decarboxylase proenzyme, mitochondrial, gene PISD, UniProt Q58DH2, EC 4.1.1.65
  a 1,2-diacyl-sn-glycero-3-phospho-L-serine + H(+) => a 1,2-diacyl-sn-glycero-3-phosphoethanolamine + CO2 [RHEA:20828]
  Cofactors: pyruvate
  Location: [Phosphatidylserine decarboxylase beta chain]: Mitochondrion inner membrane; Single-pass membrane protein; Intermembrane side. [Phosphatidylserine decarboxylase alpha chain]: Mitochondrion inner membrane; Peripheral membrane protein; Intermembrane side. Cytoplasm. Mitochondrion inner membrane. Lipid droplet
  Function: Catalyzes the formation of phosphatidylethanolamine (PtdEtn) from phosphatidylserine (PtdSer). Plays a central role in phospholipid metabolism and in the interorganelle trafficking of phosphatidylserine. May be involved in lipid droplet biogenesis at the endoplasmic reticulum membrane (By similarity).
  Evidence for the pathway: by similarity

Sub-pathway: phosphatidylethanolamine from ethanolamine
Step 2 of 3: Ethanolamine-phosphate cytidylyltransferase, gene PCYT2, UniProt Q5EA75, EC 2.7.7.14
  phosphoethanolamine + CTP + H(+) => CDP-ethanolamine + diphosphate [RHEA:24592]
  Evidence for the pathway: by similarity
Step 3 of 3: Ethanolaminephosphotransferase 1, gene SELENOI, UniProt Q17QM4, EC 2.7.8.1
  CDP-ethanolamine + a 1,2-diacyl-sn-glycerol => a 1,2-diacyl-sn-glycero-3-phosphoethanolamine + CMP + H(+) [RHEA:32943]
  1-O-alkyl-2-acyl-sn-glycerol + CDP-ethanolamine => a 1-O-alkyl-2-acyl-sn-glycero-3-phosphoethanolamine + CMP + H(+) [RHEA:36187]
  Cofactors: Mg(2+), Mn(2+)
  Location: Endoplasmic reticulum membrane; Multi-pass membrane protein
  Function: Ethanolaminephosphotransferase that catalyzes the transfer of phosphoethanolamine (PE) from CDP-ethanolamine to lipid acceptors, the final step in the synthesis of PE via the 'Kennedy' pathway. PE is the second most abundant phospholipid of membranes in mammals and is involved in various membrane-related cellular processes. The enzyme is critical for the synthesis of several PE species and also catalyzes the synthesis of plasmanyl-PE, a lipid required for proper myelination and neurodevelopment, from 1-alkyl-2-acylglycerol.
  Evidence for the pathway: by similarity

Pathway: phosphatidylethanolamine biosynthesis (phospholipid metabolism) in Bos taurus (Bovine).
